Data on one enzyme class from the literature (BRENDA) (part 6 of 15)
Reaction: hydrolysis of proteins in presence of ATP

Activators (+):
- ATP cannot be replaced by ADP, AMP; Escherichia coli [Larimore 1982, Waxman 1985]
- ATP cannot be replaced by adenosine 5'-(beta-thiotriphosphate); Escherichia coli [Modha 1990]
- ATP cannot be replaced by nucleoside diphosphates, nucleoside monophosphates, 5'-adenylyl-betagamma-methylene diphosphate, NADP+, NAD+; Rattus norvegicus [Desautels 1982]
- activity of yeast lon alpha-proteolytic fragment enhanced when it is coexpressed with a construct containing the N- and A-domains (residues 1-917); Saccharomyces cerevisiae [Rotanova 2006]
- binding of protein substrates by Lon stimulates its ATPase and peptidase activities and that this activation is likely to be allosteric; Homo sapiens [Kereiche 2016]
- degradation of proteins stimulates ATPase activity of lon; Escherichia coli [Lee 2006b]
- enzyme hydroylzes proteins and ATP in a coupled process; Escherichia coli, Brevibacillus brevis, Rattus norvegicus, Saccharomyces cerevisiae, Myxococcus xanthus [Goldberg 1985, Goldberg 1994]
- expression of lon increases over time when bacteria are grown in subinhibitory ciprofloxacin concentrations. Subinhibitory antibiotic environments contribute to the development of resistance; Pseudomonas aeruginosa [Brazas 2007]
- in heart mitochondria, lon expression increases with age, its ATP-stimulated activity remains the same in young and old cells; Rattus norvegicus [Ngo 2007]
- lon gene is heat shock-induced; Escherichia coli, Streptomyces lividans [Tsilibaris 2006]
- lon gene is not heat shock-induced; Brevibacillus brevis, Myxococcus xanthus [Tsilibaris 2006]
- lonA gene is induced by heat and salt, lonB is not stress-induced; Bacillus subtilis [Tsilibaris 2006]
- magnesium-dependent activation and hexamerization of the Lon AAA+ protease; Meiothermus taiwanensis [Su 2016]
- no activation by benzoyl-Arg-Gly-Phe-Phe-Leu methoxynaphthylamide (glutaryl-Ala-Ala-Phe methoxynaphthylamide as substrate), poly(A); Escherichia coli [Waxman 1985]
- no activation by mRNA, tRNA, poly(rA), (dT)10; Brevibacillus brevis, Escherichia coli, Rattus norvegicus, Saccharomyces cerevisiae, Myxococcus xanthus [Goldberg 1994]
- no activation by nonhydrolyzable proteins, e.g. native or denatured ribonuclease or lysozyme; Escherichia coli [Waxman 1986]
- no activation by ubiquitin; Rattus norvegicus, Escherichia coli, Brevibacillus brevis, Saccharomyces cerevisiae, Myxococcus xanthus [Desautels 1982, Goldberg 1987, Goldberg 1994]
- nonhydrolyzable ATP-analogs are much less effective than ATP in supporting hydrolysis of large proteins; Brevibacillus brevis, Escherichia coli, Rattus norvegicus, Saccharomyces cerevisiae, Myxococcus xanthus [Goldberg 1994]
- oligomerization is stimulated by unfolded protein; Mycolicibacterium smegmatis [Lee 2008]
- peptide substrates, e.g. glutaryl-Ala-Phe-Phe methoxynaphthylamide or succinyl-Phe-Leu-Phe methoxynaphthylamide do not support ATP hydrolysis; Escherichia coli [Goldberg 1985]
- polyphosphate (n:17); Escherichia coli [Goldberg 1985]
- protein degradation requires nucleoside triphosphate hydrolysis, cleavage of small peptides only requires binding of nucleotides to the enzyme; Escherichia coli [Goldberg 1985]
- protein substrate stimulates DNA binding; Homo sapiens [Lee 2008]
- stimulated by unfolded protein and supported by nonhydrolyzed nucleotide analogs; Mycolicibacterium smegmatis [Roudiak 1998]
- stimulated by unfolded protein and supported by nonhydrolyzed nucleotide analogs>; Mycolicibacterium smegmatis [Rudyak 2001]
- substrate binding stimulates the enzyme's ATPase activity; Saccharomyces cerevisiae [Kunova 2017]
- substrate binding stimulates the enzyme's ATPase activity, 1.37 to 2.39fold, overview; Homo sapiens [Kunova 2017]
- the enzyme activity of Lon can be stimulated by the presence of unfolded proteins (e.g. apomyoglobin, glucagon, and alpha-casein) as well as inorganic polyphosphate accumulated during amino acid starvation; Escherichia coli [Karlowicz 2017]
- Adenosine 2',3'-dialdehyde triphosphate (activation, hydrolysis at 23% the rate of ATP, supports proteolysis with 30% the efficiency of ATP); Escherichia coli [Waxman 1982]
- adenosine 5'-(3-thiotriphosphate) (activates, hydrolysis of casein or glutaryl-Ala-Ala-Phe-methoxynaphthylamide); Escherichia coli [Goldberg 1994]
- adenosine 5'-(3-thiotriphosphate) (equally effective as ATP with casein as substrate); Escherichia coli [Modha 1990]
- adenosine 5'-(3-thiotriphosphate) (hydrolysis, peptide not protein hydrolysis); Escherichia coli [Goldberg 1985]
- adenosine 5'-(3-thiotriphosphate) (i.e. adenosine 5'-O-(thiotriphosphate) or ATP-gamma-S, activation); Escherichia coli [Goldberg 1985, Maurizi 1987, Modha 1990, Goldberg 1994]
- adenosine 5'-(3-thiotriphosphate) (not bovine serum albumin hydrolysis); Escherichia coli [Goldberg 1994]
- adenosine 5'-(3-thiotriphosphate) (slight); Escherichia coli [Maurizi 1987]
- Adenosine 5'-(alpha-thio)triphosphate (activation, Rp-diastereoisomer stimulates peptide hydrolysis much more effectively than Sp-diastereoisomer); Escherichia coli [Modha 1990]
- adenosine-5'-(beta,gamma-imido)triphosphate (slight activation); Escherichia coli [Andrianova 2014]
- Adenyl-5'-yl imidodiphosphate (binding is stimulated by protein substrates); Escherichia coli [Menon 1987c]
- Adenyl-5'-yl imidodiphosphate (can replace ATP); Escherichia coli [Maurizi 1987, Modha 1990]
- Adenyl-5'-yl imidodiphosphate (casein or glutaryl-Ala-Ala-Phe-methoxynaphthylamide hydrolysis); Escherichia coli [Goldberg 1985]
- Adenyl-5'-yl imidodiphosphate (competes for one of the ATP-high-affinity binding-sites); Escherichia coli [Menon 1987b]
- Adenyl-5'-yl imidodiphosphate (i.e. AMP-PNP, activation); Escherichia coli [Maurizi 1987, Menon 1987b, Menon 1987c, Modha 1990, Goldberg 1994]
- Adenyl-5'-yl imidodiphosphate (no activation of bovine serum albumin hydrolysis); Escherichia coli [Goldberg 1985]
- Adenyl-5'-yl imidodiphosphate (peptide hydrolysis); Escherichia coli [Menon 1987b, Modha 1990]
- adenyl-5'-yl methylene diphosphonate (can replace ATP); Escherichia coli [Maurizi 1987]
- adenyl-5'-yl methylene diphosphonate (casein or glutaryl-Ala-Ala-Phe-methoxynaphthylamide hydrolysis); Escherichia coli [Goldberg 1985]
- adenyl-5'-yl methylene diphosphonate (i.e. AMP-PCP, activation); Escherichia coli [Goldberg 1985, Maurizi 1987, Goldberg 1994]
- adenyl-5'-yl methylene monophosphonate (i.e. AMP-CPP, activation, competes for the two ATP-high affinity sites); Escherichia coli [Menon 1987b]
- adenylyl 5-imidodiphosphate (supports peptide hydrolysis by lon); Escherichia coli [Patterson-Ward 2007]
- alpha-casein (activates the enzyme); Mycolicibacterium smegmatis [Rudyak 2001]
- ATP; Saccharomyces cerevisiae, Brevibacillus thermoruber [Suzuki 1995, Stahlberg 1999, Lee 2004a, Ondrovicova 2005]
- ATP (activates the enzyme activity); Escherichia coli [Karlowicz 2017]
- ATP (enzyme does not exhibit any proteolytic activity in the presence of ADP or AMPPCP, a nonhydrolyzable ATP analog); Saccharomyces cerevisiae [Kutejova 1993]
- ATP (enzyme needs ATP for its activity and stability. Properties compared with ATP-dependent proteases from different sources); Zea mays [Mertova 2002]
- ATP (human mitochondrial lon degrades mouse StAR in the presence of ATP, but not in its absence); Homo sapiens [Ondrovicova 2005]
- ATP (hydrolysis of FITC casein is 10fold increase in presence of ATP); Thermoplasma acidophilum [Besche 2004b]
- both ATPase and peptidase activities can be stimulated by the binding of a larger protein substrate, such as beta-casein; Homo sapiens [Ambro 2014]
- Bovine glucagon (activation, glutaryl-Ala-Ala-Phe methoxynaphthylamide hydrolysis, with or without ATP, not casein hydrolysis); Escherichia coli [Waxman 1986]
- casein (ATP hydrolysis); Escherichia coli, Rattus norvegicus [Goldberg 1994]
- casein (activation, glutaryl-Ala-Ala-Phe-methoxynaphthylamide or insulin B-chain hydrolysis, in the absence of ATP and synergistic with ATP); Escherichia coli [Waxman 1986]
- degron (degron binding to this site is not required for proteolysis of sul20-tagged substrates in vitro but enhances degradation by allosterically activating protease activity. Sul20 degron from the cell-division inhibitor SulA binds to the N domain of the enzyme, determination of the recognition site, overview. Allosteric role for the sul20-binding site in the N domain); Escherichia coli [Wohlever 2014]
- Denatured albumin (activation, ATP hydrolysis); Escherichia coli [Goldberg 1994]
- Denatured bovine serum albumin (activation); Escherichia coli [Waxman 1986, Sonezaki 1995]
- Denatured bovine serum albumin (glutaryl-Ala-Ala-Phe methoxynaphthylamide hydrolysis, with or without ATP); Escherichia coli [Waxman 1986]
- Denatured calf thymus or E. coli DNA (stimulation of glutaryl-Ala-Ala-Phe-methoxynaphthylamide hydrolysis); Escherichia coli [Waxman 1985]
- Denatured immunoglobin G (activation); Escherichia coli [Waxman 1986, Sonezaki 1995]
- Denatured immunoglobin G (peptide hydrolysis, with or without ATP); Escherichia coli [Waxman 1986]
- Dimethylsulfoxide (activation); Escherichia coli [Fischer 1993]
- DNA (Escherichia coli Lon binds both single stranded DNA (ssDNA) and RNA (ssRNA), and double stranded DNA (dsDNA) in a non-specific manner, and this interaction enhances Lon ATPase and proteolytic activities); Escherichia coli [Pinti 2016]
- DNA (activates the enzyme activity); Escherichia coli [Karlowicz 2017]
- ethanol; Bacillus subtilis [Tsilibaris 2006]
- gentamicin (induces lon protease by subinhibitory concentrations); Pseudomonas aeruginosa [Marr 2007]
- Globin (ATP hydrolysis); Escherichia coli [Goldberg 1994]
- Globin (activation, peptide hydrolysis); Escherichia coli [Waxman 1986]
- GTP (activation); Escherichia coli [Waxman 1982, Larimore 1982, Goldberg 1985, Goldberg 1994]
- GTP (hydrolysis at 113% the rate of ATP, supports proteolysis with 14% the efficiency of ATP); Escherichia coli [Waxman 1982]
- GTP (less efficient than ATP); Escherichia coli [Larimore 1982, Goldberg 1985, Goldberg 1994]
- GTP (not); Rattus norvegicus, Escherichia coli [Desautels 1982, Maurizi 1987]
- H2O2; Bacillus subtilis [Tsilibaris 2006]
- H2O2 (activation is not inhibited by MG132); Oryctolagus cuniculus [Smith 2012]
- Poly(dT) (activation); Escherichia coli [Goldberg 1994]
- Poly(rC) (activation); Escherichia coli [Goldberg 1994]
- Poly(rU) (activation); Escherichia coli [Goldberg 1994]
- Polyethylene glycol (activation); Escherichia coli [Fischer 1993]
- Polyphosphate (changes substrate preference of enzyme and its oligomeric structure); Escherichia coli [Nishii 2005]
- Polyphosphate (forms a complex with lon, which enables lon to degrade free ribosomal proteins. Polyphosphate with a shorter chain length is less potent in stimulating. Polyphosphate-binding site is within the ATPase domain fo lon between amino acids 320 and 437); Escherichia coli [Kuroda 2006]
- Polyphosphate (its binding within the ATPase domain of lon promotes the specific association and degradation of free ribosomal proteins); Escherichia coli [Lee 2006b]
- Polyphosphate (stimulates lon proteolytic activity, affects substrate preference and oligomeric state of the enzyme); Escherichia coli [Tsilibaris 2006]
- Polyphosphate (stimulates lon-mediated proteolysis of free ribosomal proteins and thereby down-regulates translation); Escherichia coli [Lee 2008]
- Polyphosphate (upon binding to a site in the ATPase domain, stimulation of degradation of ribosomal protein and inhibition of DNA-enzyme complex formation); Escherichia coli [Nomura 2004]
- Protein substrates (activation); Escherichia coli [Waxman 1982, Waxman 1986]
- Protein substrates (promotion of ATP hydrolysis); Escherichia coli [Goldberg 1985]
- Protein substrates (protein substrates enhance additively the stimulating effect of ATP on peptide hydrolysis and even in the absence of ATP they enhance the ability to degrade fluorogenic tripeptides); Escherichia coli [Waxman 1986]
- Protein substrates (protein substrates, e.g. denatured bovine serum albumin induce ADP-release and promote ATP-ADP-exchange); Escherichia coli [Menon 1987c]
- Protein substrates (rise in ATPase activity proportional to peptide bonds cleaved); Escherichia coli [Waxman 1986]
- Protein substrates (stimulation of ATP hydrolysis triggers activation of the proteolytic function); Escherichia coli [Waxman 1982]
- puromycin; Bacillus subtilis [Tsilibaris 2006]
- single stranded DNA (ATP and protein hydrolysis); Escherichia coli [Goldberg 1994]
- spermidine (activation, at physiological concentration, ATP hydrolysis and protease activity); Escherichia coli [Waxman 1982]
- stimulation of ATPase activity by substrates; Meiothermus taiwanensis [Lin 2016]
- tert-butyl hydroperoxide (activation is inhibited by MG132); Oryctolagus cuniculus [Smith 2012]
- tobramycin (induces lon protease by subinhibitory concentrations); Pseudomonas aeruginosa [Marr 2007]
- Tween 20 (activation); Escherichia coli [Fischer 1993]

Inhibitors (-):
- Lon protease expression and activity declines with age, steady-state levels of lon mRNA are ca. 4fold lower in 30-month-old mice than in young mice. 5fold decrease in protein levels and activity in old mice compared to young mice; Mus musculus [Ngo 2007]
- binding structure of inhibitors, substrate-binding groove with covalently bound inhibitors, two peptidomimetics and one derived from a natural product, structural basis of inhibitor recognition, overview; Meiothermus taiwanensis [Liao 2013]
- casein (with peptides as substrates); Escherichia coli [Waxman 1986]
- epoxomicin, ZL3-VS and ethylboronic acid are ineffective at inhibiting lon at micromolar concentrations; Salmonella enterica subsp. enterica serovar Typhimurium [Frase 2006]
- expression of an inducible short hairpin RNA leading to lon depletion in a colon adenocarcinoma cell line for 14 days does not lead to cell death. Even after RNAi knockdown for 3 weeks, these cells continue to survive, although they no longer proliferate; Homo sapiens [Lee 2008]
- high-affinity site of lon can be blocked with unlabeled nucleotide, conformational change associated with nucleotide binding; Escherichia coli [Vineyard 2006a]
- inhibition of activity by the T4-encoded PinA protein, non-competetive inhibitor; Escherichia coli [Tsilibaris 2006]
- inhibitory profile corresponds to those of ATP-dependent serine proteases of Lon (La) family. Properties compared with ATP-dependent proteases from different sources; Zea mays [Mertova 2002]
- lon protease expression and activity declines with age; Homo sapiens [Ngo 2007]
- methoxynaphthylamide (ATP-hydrolysis); Escherichia coli [Waxman 1985]
- no inhibition by ubiquitin, bestatin, soybean trypsin inhibitor, aprotinin, leupeptin; Rattus norvegicus [Desautels 1982]
- not inhibited by epoxomicin; Homo sapiens [Granot 2007]
- termination factor rho or NaN3; Escherichia coli [Larimore 1982]
- total activity of lon decreases about 2.5fold in old liver, protein level does not change in old compared to young liver; Rattus norvegicus [Ngo 2007]
- 2',3'-dialdehyde-ATP (i.e. adenosine 2',3'-dialdehyde triphosphate, in the presence of ATP, globin as substrate); Escherichia coli [Larimore 1982]
- 3,4-dichloroisocoumarin; Escherichia coli [Goldberg 1994]
- Acetyl-Gly-Gly-Ala chloromethyl ketone; Escherichia coli [Waxman 1985]
- adenosine 5'-(3-thiotriphosphate) (i.e. ATP-gamma-S, in the presence of ATP, globin as substrate); Escherichia coli [Larimore 1982]
- Adenosine 5'-(betathio)triphosphate; Escherichia coli [Modha 1990]
- adenosine 5'-[beta,gamma-imido]triphosphate (protein and ATP hydrolysis); Escherichia coli [Waxman 1982]
- adenyl-5'-yl methylene diphosphonate (i.e. AMP-PCP); Saccharomyces cerevisiae [Kutejova 1993]
- ADP; Escherichia coli, Rattus norvegicus, Homo sapiens [Modha 1990, Kutejova 1993, Goldberg 1994, Goldberg 1992, Andrianova 2014, Kudzhaev 2017, Kereiche 2016]
- ADP (2 mM); Zea mays [Mertova 2002]
- ADP (ADP-binding in the presence of EDTA; kinetics; product inhibition); Escherichia coli [Menon 1987b]
- ADP (ADP-release is rate-limiting step; binds 4 mol ADP per enzyme tetramer); Escherichia coli [Menon 1987c]
- ADP (free ADP inhibits all forms of Ec-Lon, while a complex of ADP with magnesium ions (ADP-Mg) activates C-His-Lon and Lon-R164A and inhibits the mutant forms Lon R192A and Lon-Y294A); Escherichia coli [Kudzhaev 2015]
- ADP (inhibits proteolytic activity of lon); Escherichia coli [Lee 2006b]
- ADP (moderate inhibition of 36%); Methanobrevibacter smithii [Pei 2016]
- ADP (non-competitive inhibition dependent on substrate concentration, steady-state ADP inhibition study, overview. hLon binds to ADP and undergoes at least one structural change that exposes a tryptic digestion site); Homo sapiens [Fishovitz 2017]
- ADP (non-competitive inhibition, ELon binds to ADP and undergoes at least one structural change that exposes a tryptic digestion site); Escherichia coli [Fishovitz 2017]
- ADP (prevents activation by ATP); Escherichia coli [Larimore 1982]
- ADP (prevents activation by ATP; prevents activation by diphosphate); Escherichia coli [Goldberg 1985]
- ADP (prevents activation by ATP; strong); Escherichia coli [Waxman 1985]
- ADP (protein and ATP hydrolysis); Escherichia coli [Waxman 1982]
- ADP (wild-type, up to 60% inhibition, mutant K63A, slight activation, mutants D241A, N293A, R375A, about 50% inhibition of peptidase activity. Complete inhibition of hydrolysis of FITC); Thermoplasma acidophilum [Besche 2004b]
- Ala-Lys-Arg chloromethyl ketone (weak, casein as substrate); Escherichia coli [Waxman 1985]
- alpha,beta-methylene-ATP (in the presence of ATP, globin as substrate); Escherichia coli [Larimore 1982]
- AMP (in the presence of ATP); Escherichia coli [Larimore 1982]
- AMP (not); Escherichia coli [Waxman 1985]
- anti-sense morpholino oligonucleotide (causes defects in mitochondrial membrane potential, respiration and morphology, as well as apoptotic cell death); Homo sapiens [Lee 2008]
- ATP; Escherichia coli [Andrianova 2014]
- ATP (ATP-binding inhibits DNA binding); Homo sapiens [Lee 2008]
- ATP (inhibits DNA binding by lon); Homo sapiens [Ngo 2007]
- ATP (inhibits binding of enzyme to DNA or RNA); Homo sapiens [Liu 2004]
- ATP (peptidase activity of enzyme is modulated by the ATP-state of the AAA+ domain. Absence of nucleotide results in basal activity, presence of ATP reduces the basal activity. Presence of ATP stimulates hydrolysis of FITC 10fold); Thermoplasma acidophilum [Besche 2004b]
- ATP substrate inhibition of wild-type and mutant enzymes, kinetics, overview; Homo sapiens [Ambro 2014]
- azide (weak); Rattus norvegicus [Desautels 1982]
- bacteriophage T4 PinA protein (inhibits degradation of alpha-methyl-casein and CcdA, noncompetitive inhibition, no inhibition of cleavage of N-glutaryl-alanylalanylphenylalanyl-3-methoxynaphthylamide); Escherichia coli [Hilliard 1998]
- bacteriophage T4 PinA protein (specifically inhibits Escherichia coli Lon); Escherichia coli [Lee 2008]
- Bacteriophage T4 protease inhibitor PinA; Escherichia coli [Goldberg 1994]
- Benzoyl-Arg-Gly-Phe-methoxynaphthylamide; Escherichia coli [Waxman 1985]
- Benzoyl-Arg-Gly-Phe-Phe-Leu-methoxynaphthylamide (glutaryl-Ala-Ala-Phe-methoxynaphthylamide or casein as substrate); Escherichia coli [Waxman 1985]
- benzyloxycarbonyl-Gly-Leu-Phe chloromethyl ketone; Escherichia coli [Goldberg 1994]
- benzyloxycarbonyl-Gly-Leu-Phe chloromethyl ketone (strong); Escherichia coli [Waxman 1985]
- benzyloxycarbonyl-Gly-Leu-Pro chloromethyl ketone; Escherichia coli [Waxman 1985]
- Benzyloxycarbonyl-Gly-NH-C6H4SO2-Phe (weak); Escherichia coli [Waxman 1985]
- benzyloxycarbonyl-Phe chloromethyl ketone; Escherichia coli [Goldberg 1994]
- benzyloxycarbonyl-Phe chloromethyl ketone (weak); Escherichia coli [Waxman 1985]
- beta,gamma-methylene-ATP (in the presence of ATP, globin as substrate); Escherichia coli [Larimore 1982]
- beta,gamma-methylene-ATP (not); Escherichia coli [Waxman 1982]
- bortezomib; Meiothermus taiwanensis [Liao 2013]
- bortezomib (enzyme-bound structure analysis); Meiothermus taiwanensis [Su 2016]
- cardiolipin (cardiolipin-containing liposomes specifically inhibit both the proteolytic and ATPase activities of Lon in a dose-dependent manner. Cardiolipin-containing liposomes selectively bind to Lon. The interaction between cardiolipin-containing liposomes and Lon changes with the order of addition of Mg2+/ATP. When cardiolipin-containing liposomes are added after the addition of Mg2+/ATP to Lon, the binding of cardiolipin-containing liposomes to Lon is significantly decreased as compared with the reversed order); Escherichia coli [Minami 2011]
- Cb2-Leu-Leu-Leu; Salmonella enterica subsp. enterica serovar Typhimurium [Frase 2006]
- Cb2-Leu-Leu-Leu-aldehyde; Salmonella enterica subsp. enterica serovar Typhimurium [Frase 2006]
- chymostatin (not (casein as substrate)); Rattus norvegicus [Desautels 1982]
- chymostatin (weak); Escherichia coli [Waxman 1985]
- clasto-lactacystin beta-lactone; Meiothermus taiwanensis [Liao 2013]
- clasto-lactacystin beta-lactone (blocks lon-mediated degradation of steroidogenic acute regulatory protein or FITC casein); Homo sapiens [Granot 2007]
- Co2+; Escherichia coli [Modha 1990]
- colicin; Escherichia coli [Lee 2006a]
- Dansyl fluoride (protein and ATP hydrolysis); Escherichia coli [Waxman 1982, Goldberg 1994]
- dansyl-YRGIT-Abu (not time-dependent inhibitor of peptide hydrolysis activity of lon); Salmonella enterica subsp. enterica serovar Typhimurium [Frase 2007]
- dansyl-YRGIT-Abu-B(OH)2 (i.e. DBN93, site-directed peptide inhibitor with two-step mechanism); Homo sapiens [Fishovitz 2011]
- dansyl-YRGIT-Abu-B(OH)2 (potent time-dependent inhibitor of peptide hydrolysis activity of lon, inhibition requires the binding but not hydrolysis of ATP, is an alternative peptidyl boronate inhibitor); Salmonella enterica subsp. enterica serovar Typhimurium [Frase 2007]
- Denatured lambda Cro protein (casein as substrate); Escherichia coli [Maurizi 1987]
- diisopropyl fluorophosphate; Escherichia coli, Rattus norvegicus, Zea mays [Waxman 1985, Goldberg 1994, Goldberg 1992, Mertova 2002]
- diisopropyl fluorophosphate (10 mM, casein as substrate); Rattus norvegicus [Desautels 1982]
- diisopropyl fluorophosphate (E. coli); Escherichia coli [Goldberg 1992]
- diisopropyl fluorophosphate (inhibition indicates that the enzyme is a serine protease); Saccharomyces cerevisiae [Suzuki 1995]
- diisopropyl fluorophosphate (protein and ATP hydrolysis); Escherichia coli [Waxman 1982]
- dimethylformamide (above 5%); Escherichia coli [Waxman 1985]
- Dimethylsulfoxide (above 5%); Escherichia coli [Waxman 1985]
- Dio-9 (ATPase inhibitor); Escherichia coli [Larimore 1982]
- EDTA (25 mM; strong); Rattus norvegicus, Saccharomyces cerevisiae [Kutejova 1993]
- EDTA (casein as substrate; strong); Rattus norvegicus [Desautels 1982]
- ethanol; Escherichia coli [Larimore 1982]
- ethylenediaminetetraacetic acid; Zea mays [Mertova 2002]
- Glutaryl-Ala-Ala-Phe (ATP hydrolysis); Escherichia coli [Goldberg 1985]
- Glutaryl-Ala-Ala-Phe-methoxynaphthylamide (ATP-hydrolysis); Escherichia coli [Goldberg 1985]
- Glutaryl-Ala-Ala-Phe-methoxynaphthylamide (weak, casein as substrate); Escherichia coli [Waxman 1985]
- glycerol (above 5%); Escherichia coli [Goldberg 1994]
- H2O2 (blocks enzymatic activity but has no appreciable effect on sequence-specific binding to DNA. 0.1 mM decreases proteolytic activity to ca. 60%, at 0.5, 1, and 4 mM protease activity is reduced to 18, 9, and 5%, respectively); Homo sapiens [Lu 2007]
- heparin (strong); Escherichia coli [Waxman 1985]
- iodoacetamide; Escherichia coli, Rattus norvegicus, Zea mays [Goldberg 1994, Mertova 2002]
- iodoacetamide (10 mM, casein as substrate); Rattus norvegicus [Desautels 1982]
- iodoacetamide (at high concentration, protein and ATP-hydrolysis); Escherichia coli [Waxman 1982]
- Isopropanol (above 5%); Escherichia coli [Waxman 1985]
- isopropylboronic acid; Salmonella enterica subsp. enterica serovar Typhimurium [Frase 2006]
- KCl (weak, above 0.2 M); Escherichia coli [Larimore 1982]
- lambda-N-Protein (casein as substrate); Escherichia coli [Maurizi 1987]
- Mersalyl acid (strong, 5 mM, casein as substrate); Rattus norvegicus [Desautels 1982]
- MG 262 (is a potent peptide-based inhibitor); Salmonella enterica subsp. enterica serovar Typhimurium [Lee 2006b]
- MG132 (blocks lon-mediated degradation of steroidogenic acute regulatory protein or FITC casein); Homo sapiens [Granot 2007]
- MG132 (causes calpain 10 accumulation in vivo); Oryctolagus cuniculus [Smith 2012]
- Mg2+ (excess of magnesium ions has an inhibitory effect on the hydrolysis of ATP); Escherichia coli [Kudzhaev 2017]
- MG262; Homo sapiens, Meiothermus taiwanensis [Frase 2006, Liao 2013]

Enzyme: EC 3.4.21.53: Endopeptidase La.

References:
[Waxman 1982] Waxman, L.; Goldberg, A.L. Protease La from Escherichia coli hydrolyzes ATP and proteins in a linked fashion (1982), Proc. Natl. Acad. Sci. USA, 79, 4883-4887.
[Larimore 1982] Larimore, F.S.; Waxman, L.; Goldberg, A.L. Studies of the ATP-dependent proteolytic enzyme, protease La, from Escherichia coli (1982), J. Biol. Chem., 257, 4187-4195.
[Desautels 1982] Desautels, M.; Goldberg, A.L. Demonstration of an ATP-dependent, vanadate-sensitive endoprotease in the matrix of rat liver mitochondria (1982), J. Biol. Chem., 257, 11673-11679.
[Waxman 1985] Waxman, L.; Goldberg, A.L. Protease La, the lon gene product, cleaves specific fluorogenic peptides in an ATP-dependent reaction (1985), J. Biol. Chem., 260, 12022-12028.
[Goldberg 1985] Goldberg, A.L.; Waxman, L. The role of ATP hydrolysis in the breakdown of proteins and peptides by protease La from Escherichia coli (1985), J. Biol. Chem., 260, 12029-12034.
[Waxman 1986] Waxman, L.; Goldberg, A.L. Selectivity of intracellular proteolysis: protein substrates activate the ATP-dependent protease (La) (1986), Science, 232, 500-503.
[Sonezaki 1995] Sonezaki, S.; Okita, K.; Oba, T.; Ishii, Y.; Kondo, A.; Kato, Y. Protein substrates and heat shock reduce the DNA-binding ability of Escherichia coli Lon protease (1995), Appl. Microbiol. Biotechnol., 44, 484-488.
[Goldberg 1987] Goldberg, A.L.; Menon, A.S.; Goff, S.; Chin, D.T. The mechanism and regulation of the ATP-dependent protease La from Escherichia coli (1987), Biochem. Soc. Trans., 15, 809-811.
[Maurizi 1987] Maurizi, M.R. Degradation in vitro of bacteriophage lambda N protein by Lon protease from Escherichia coli (1987), J. Biol. Chem., 262, 2696-2703.
[Menon 1987b] Menon, A.S.; Goldberg, A.L. Binding of nucleotides to the ATP-dependent protease La from Escherichia coli (1987), J. Biol. Chem., 262, 14921-14928.
[Menon 1987c] Menon, A.S.; Goldberg, A.L. Protein substrates activate the ATP-dependent protease La by promoting nucleotide binding and release of bound ADP (1987), J. Biol. Chem., 262, 14929-14934.
[Modha 1990] Modha, J.; Weiner, D.P.; Cullis, P.M.; Rivett, A.J. Effects of ATP analogues on the activity of the ion proteinase of Escherichia coli (1990), Biochem. Soc. Trans., 18, 589.
[Kutejova 1993] Kutejova, E.; Durcova, G.; Surovkova, E.; Kuzela, S. Yeast mitochondrial ATP-dependent protease: purification and comparison with the homologous rat enzyme and the bacterial ATP-dependent protease La (1993), FEBS Lett., 329, 47-50.
[Suzuki 1995] Suzuki, C.K.; Kutejova, E.; Suda, K. Analysis and purification of ATP-dependent mitochondrial lon protease of Saccharomyces cerevisiae (1995), Methods Enzymol., 260, 486-494.
[Fischer 1993] Fischer, H.; Glockshuber, R. ATP hydrolysis is not stoichiometrically linked with proteolysis in the ATP-dependent protease La from Escherichia coli (1993), J. Biol. Chem., 268, 22502-22507.
[Goldberg 1994] Goldberg, A.L.; Moerschell, R.P.; Chung, C.H.; Maurizi, M.R. ATP-dependent protease La (lon) from Escherichia coli (1994), Methods Enzymol., 244, 350-375.
[Goldberg 1992] Goldberg, A.L. The mechanism and functions of ATP-dependent proteases in bacterial and animal cells (1992), Eur. J. Biochem., 203, 9-23.
[Roudiak 1998] Roudiak, S.G.; Seth, A.; Knipfer, N.; Shrader, T.E. The lon protease from Mycobacterium smegmatis: molecular cloning, sequence analysis, functional expression, and enzymatic characterization (1998), Biochemistry, 37, 377-386.
[Rudyak 2001] Rudyak, S.G.; Brenowitz, M.; Shrader, T.E. Mg2+-linked oligomerization modulates the catalytic activity of the Lon (La) protease from Mycobacterium smegmatis (2001), Biochemistry, 40, 9317-9323.
[Hilliard 1998] Hilliard, J.J.; Simon, L.D.; Van Melderen, L.; Maurizi, M.R. PinA inhibits ATP hydrolysis and energy-dependent protein degradation by Lon protease (1998), J. Biol. Chem., 273, 524-527.
[Stahlberg 1999] Stahlberg, H.; Kutejova, E.; Suda, K.; Wolpensinger, B.; Lustig, A.; Schatz, G.; Engel, A.; Suzuki, C.K. Mitochondrial Lon of Saccharomyces cerevisiae is a ring-shaped protease with seven flexible subunits (1999), Proc. Natl. Acad. Sci. USA, 96, 6787-6790.
[Liu 2004] Liu, T.; Lu, B.; Lee, I.; Ondrovicova, G.; Kutejova, E.; Suzuki, C.K. DNA and RNA binding by the mitochondrial Lon protease is regulated by nucleotide and protein substrates (2004), J. Biol. Chem., 279, 13902-13910.
[Lee 2004a] Lee, A.Y.; Tsay, S.S.; Chen, M.Y.; Wu, S.H. Identification of a gene encoding Lon protease from Brevibacillus thermoruber WR-249 and biochemical characterization of its thermostable recombinant enzyme (2004), Eur. J. Biochem., 271, 834-844.
[Besche 2004b] Besche, H.; Tamura, N.; Tamura, T.; Zwickl, P. Mutational analysis of conserved AAA+ residues in the archaeal Lon protease from Thermoplasma acidophilum (2004), FEBS Lett., 574, 161-166.
[Nishii 2005] Nishii, W.; Suzuki, T.; Nakada, M.; Kim, Y.T.; Muramatsu, T.; Takahashi, K. Cleavage mechanism of ATP-dependent Lon protease toward ribosomal S2 protein (2005), FEBS Lett., 579, 6846-6850.
[Nomura 2004] Nomura, K.; Kato, J.; Takiguchi, N.; Ohtake, H.; Kuroda, A. Effects of inorganic polyphosphate on the proteolytic and DNA-binding activities of Lon in Escherichia coli (2004), J. Biol. Chem., 279, 34406-34410.
[Ondrovicova 2005] Ondrovicova, G.; Liu, T.; Singh, K.; Tian, B.; Li, H.; Gakh, O.; Perecko, D.; Janata, J.; Granot, Z.; Orly, J.; Kutejova, E.; Suzuki, C.K. Cleavage site selection within a folded substrate by the ATP-dependent Lon protease (2005), J. Biol. Chem., 280, 25103-25110.
[Ngo 2007] Ngo, J.K.; Davies, K.J. Importance of the lon protease in mitochondrial maintenance and the significance of declining lon in aging (2007), Ann. N. Y. Acad. Sci., 1119, 78-87.
[Brazas 2007] Brazas, M.D.; Breidenstein, E.B.; Overhage, J.; Hancock, R.E. Role of lon, an ATP-dependent protease homolog, in resistance of Pseudomonas aeruginosa to ciprofloxacin (2007), Antimicrob. Agents Chemother., 51, 4276-4283.
[Lee 2006a] Lee, Y.Y.; Hu, H.T.; Liang, P.H.; Chak, K.F. An E. coli lon mutant conferring partial resistance to colicin may reveal a novel role in regulating proteins involved in the translocation of colicin (2006), Biochem. Biophys. Res. Commun., 345, 1579-1585.
[Vineyard 2006a] Vineyard, D.; Zhang, X.; Lee, I. Transient kinetic experiments demonstrate the existence of a unique catalytic enzyme form in the peptide-stimulated ATPase mechanism of Escherichia coli Lon protease (2006), Biochemistry, 45, 11432-11443.
[Frase 2006] Frase, H.; Hudak, J.; Lee, I. Identification of the proteasome inhibitor MG262 as a potent ATP-dependent inhibitor of the Salmonella enterica serovar Typhimurium Lon protease (2006), Biochemistry, 45, 8264-8274.
[Patterson-Ward 2007] Patterson-Ward, J.; Huang, J.; Lee, I. Detection and characterization of two ATP-dependent conformational changes in proteolytically inactive Escherichia coli Lon mutants by stopped flow kinetic techniques (2007), Biochemistry, 46, 13593-13605.
[Frase 2007] Frase, H.; Lee, I. Peptidyl boronates inhibit Salmonella enterica serovar Typhimurium Lon protease by a competitive ATP-dependent mechanism (2007), Biochemistry, 46, 6647-6657.
[Lee 2008] Lee, I.; Suzuki, C.K. Functional mechanics of the ATP-dependent Lon protease- lessons from endogenous protein and synthetic peptide substrates (2008), Biochim. Biophys. Acta, 1784, 727-735.
[Kuroda 2006] Kuroda, A. A polyphosphate-lon protease complex in the adaptation of Escherichia coli to amino acid starvation (2006), Biosci. Biotechnol. Biochem., 70, 325-331.
[Lu 2007] Lu, B.; Yadav, S.; Shah, P.G.; Liu, T.; Tian, B.; Pukszta, S.; Villaluna, N.; Kutejova, E.; Newlon, C.S.; Santos, J.H.; Suzuki, C.K. Roles for the human ATP-dependent Lon protease in mitochondrial DNA maintenance (2007), J. Biol. Chem., 282, 17363-17374.
[Marr 2007] Marr, A.K.; Overhage, J.; Bains, M.; Hancock, R.E. The Lon protease of Pseudomonas aeruginosa is induced by aminoglycosides and is involved in biofilm formation and motility (2007), Microbiology, 153, 474-482.
[Lee 2006b] Lee, I.; Berdis, A.J.; Suzuki, C.K. Recent developments in the mechanistic enzymology of the ATP-dependent Lon protease from Escherichia coli: highlights from kinetic studies (2006), Mol. Biosyst., 2, 477-483.
[Granot 2007] Granot, Z.; Kobiler, O.; Melamed-Book, N.; Eimerl, S.; Bahat, A.; Lu, B.; Braun, S.; Maurizi, M.R.; Suzuki, C.K.; Oppenheim, A.B.; Orly, J. Turnover of mitochondrial steroidogenic acute regulatory (StAR) protein by Lon protease: the unexpected effect of proteasome inhibitors (2007), Mol. Endocrinol., 21, 2164-2177.
[Rotanova 2006] Rotanova, T.V.; Botos, I.; Melnikov, E.E.; Rasulova, F.; Gustchina, A.; Maurizi, M.R.; Wlodawer, A. Slicing a protease: structural features of the ATP-dependent Lon proteases gleaned from investigations of isolated domains (2006), Protein Sci., 15, 1815-1828.
[Tsilibaris 2006] Tsilibaris, V.; Maenhaut-Michel, G.; Van Melderen, L. Biological roles of the Lon ATP-dependent protease (2006), Res. Microbiol., 157, 701-713.
[Mertova 2002] Mertova, J.; Almasiova, M.; Perecko, D.; Bilka, F.; Benesova, M.; Bezakova, L.; Psenak, M.; Kutejova, E. ATP-dependent Lon protease from maize mitochondria - comparison with the other Lon proteases (2002), Biologia, 57, 739-745.
[Fishovitz 2011] Fishovitz, J.; Li, M.; Frase, H.; Hudak, J.; Craig, S.; Ko, K.; Berdis, A.J.; Suzuki, C.K.; Lee, I. Active-site-directed chemical tools for profiling mitochondrial Lon protease (2011), ACS Chem. Biol., 6, 781-788.
[Minami 2011] Minami, N.; Yasuda, T.; Ishii, Y.; Fujimori, K.; Amano, F. Regulatory role of cardiolipin in the activity of an ATP-dependent protease, Lon, from Escherichia coli (2011), J. Biochem., 149, 519-527.
[Liao 2013] Liao, J.H.; Ihara, K.; Kuo, C.I.; Huang, K.F.; Wakatsuki, S.; Wu, S.H.; Chang, C.I. Structures of an ATP-independent Lon-like protease and its complexes with covalent inhibitors (2013), Acta Crystallogr. Sect. D, 69, 1395-1402.
[Smith 2012] Smith, M.; Schnellmann, R. Mitochondrial calpain 10 is degraded by Lon protease after oxidant injury (2012), Arch. Biochem. Biophys., 517, 144-152.
[Ambro 2014] Ambro, L.; Pevala, V.; Ondrovicova, G.; Bellova, J.; Kunova, N.; Kutejova, E.; Bauer, J. Mutations to a glycine loop in the catalytic site of human Lon changes its protease, peptidase and ATPase activities (2014), FEBS J., 281, 1784-1797.
[Wohlever 2014] Wohlever, M.L.; Baker, T.A.; Sauer, R.T. Roles of the N domain of the AAA+ Lon protease in substrate recognition, allosteric regulation and chaperone activity (2014), Mol. Microbiol., 91, 66-78.
[Andrianova 2014] Andrianova, A.; Kudzhaev, A.; Serova, O.; Dergousova, N.; Rotanova, T. Role of alpha-helical domains in functioning of ATP-dependent Lon protease of Escherichia coli (2014), Russ. J. Bioorg. Chem., 40, 620-627.
[Kudzhaev 2017] Kudzhaev, A.; Andrianova, A.; Dubovtseva, E.; Serova, O.; Rotanova, T. Role of the inserted alpha-helical domain in E. coli ATP-dependent lon protease function (2017), Acta Naturae, 9, 75-81 .
[Pei 2016] Pei, J.; Yan, J.; Jiang, Y. Characterization of the ATP-dependent Lon-like protease in Methanobrevibacter smithii (2016), Archaea, 2016, 5759765 .
[Pinti 2016] Pinti, M.; Gibellini, L.; Nasi, M.; De Biasi, S.; Bortolotti, C.A.; Iannone, A.; Cossarizza, A. Emerging role of Lon protease as a master regulator of mitochondrial functions (2016), Biochim. Biophys. Acta, 1857, 1300-1306 .
[Fishovitz 2017] Fishovitz, J.; Sha, Z.; Chilakala, S.; Cheng, I.; Xu, Y.; Lee, I. Utilization of mechanistic enzymology to evaluate the significance of ADP binding to human Lon protease (2017), Front. Mol. Biosci., 4, 47 .
[Karlowicz 2017] Karlowicz, A.; Wegrzyn, K.; Gross, M.; Kaczynska, D.; Ropelewska, M.; Siemiatkowska, M.; Bujnicki, J.M.; Konieczny, I. Defining the crucial domain and amino acid residues in bacterial Lon protease for DNA binding and processing of DNA-interacting substrates (2017), J. Biol. Chem., 292, 7507-7518 .
[Kudzhaev 2015] Kudzhaev, A.; Andrianova, A.; Serova, O.; Arkhipova, V.; Dubovtseva, E.; Rotanova, T. The effect of mutations in the inserted domain of ATP-dependent Lon protease from E. coli on the enzyme function (2015), Russ. J. Bioorg. Chem., 41, 518-524 .
[Kereiche 2016] Kereiche, S.; Kovacik, L.; Bednar, J.; Pevala, V.; Kunova, N.; Ondrovicova, G.; Bauer, J.; Ambro, L.; Bellova, J.; Kutejova, E.; Raska, I. The N-terminal domain plays a crucial role in the structure of a full-length human mitochondrial Lon protease (2016), Sci. Rep., 6, 33631 .
[Kunova 2017] Kunova, N.; Ondrovicova, G.; Bauer, J.A.; Bellova, J.; Ambro, L.; Martinakova, L.; Kotrasova, V.; Kutejova, E.; Pevala, V. The role of Lon-mediated proteolysis in the dynamics of mitochondrial nucleic acid-protein complexes (2017), Sci. Rep., 7, 631 .
[Lin 2016] Lin, C.C.; Su, S.C.; Su, M.Y.; Liang, P.H.; Feng, C.C.; Wu, S.H.; Chang, C.I. Structural insights into the allosteric operation of the Lon AAA+ protease (2016), Structure, 24, 667-675 .
[Su 2016] Su, S.C.; Lin, C.C.; Tai, H.C.; Chang, M.Y.; Ho, M.R.; Babu, C.S.; Liao, J.H.; Wu, S.H.; Chang, Y.C.; Lim, C.; Chang, C.I. Structural basis for the magnesium-dependent activation and hexamerization of the Lon AAA+ protease (2016), Structure, 24, 676-686 .